MNXR168143: reaction in the MetaNetX namespace

Reaction: 3-oxoheptanoyl-[ACP] (MNXM1091344) + CO2 (MNXM13) + CoA (MNXM727276) = pentanoyl-CoA (MNXM1104372) + carboxyacetyl-[acyl-carrier protein] (MNXM731937)
Not balanced or not checked.
Compounds:
- 3-oxoheptanoyl-[ACP] (MNXM1091344; rheaG:9943)
- CO2 (MNXM13; chebi:16526), CO2, charge 0, SMILES O=C=O
- CoA (MNXM727276; chebi:57287), C21H32N7O16P3S, charge -4, SMILES CC(C)(COP(=O)([O-])OP(=O)([O-])OC[C@H]1O[C@@H](N2C=NC3=C2N=CN=C3N)[C@H](O)[C@@H]1OP(=O)([O-])[O-])[C@@H](O)C(=O)NCCC(=O)NCCS
- pentanoyl-CoA (MNXM1104372; chebi:57389), C26H40N7O17P3S, charge -4, SMILES CCCCC(=O)SCCNC(=O)CCNC(=O)[C@H](O)C(C)(C)COP(=O)([O-])OP(=O)([O-])OC[C@H]1O[C@@H](N2C=NC3=C2N=CN=C3N)[C@H](O)[C@@H]1OP(=O)([O-])[O-]
- carboxyacetyl-[acyl-carrier protein] (MNXM731937; chebi:17330), C3H3O3S*, charge 0, SMILES [*]SC(=O)CC(=O)O

The same reaction in each source database:
- Rhea 42252: pentanoyl-CoA + malonyl-[ACP] + H(+) = 3-oxoheptanoyl-[ACP] + CO2 + CoA
